Causal activity model. Organism: Mus musculus.

1. triphosphoric monoester hydrolase activity, enabled by Samhd1 [direct assay: PMID 27920203]
   input: dATP(3-) [PMID 27920203]
   part of: dATP catabolic process [PMID 27920203]
2. triphosphoric monoester hydrolase activity, enabled by PR:000050038 [direct assay: PMID 27920203]
   input: dATP(3-) [PMID 27920203]
   part of: dATP catabolic process [PMID 27920203]
3. triphosphoric monoester hydrolase activity, enabled by PR:000050039 [direct assay: PMID 27920203]
   input: dATP(3-) [PMID 27920203]
   part of: dATP catabolic process [PMID 27920203]
4. activity of Samhd1 [direct assay: PMID 27920203]
   is causally upstream of or within defense response to virus [mutant phenotype: PMID 27920203]
5. activity of PR:000050038 [mutant phenotype: PMID 27920203]
   is causally upstream of or within defense response to virus [mutant phenotype: PMID 27920203]
6. activity of PR:000050039 [mutant phenotype: PMID 27920203]
   is causally upstream of or within not defense response to virus [mutant phenotype: PMID 27920203]

Gene products: Samhd1

Model: Samhd1 2 isoforms and phosphorylated isoform 1
Note; this paper shows that the antiviral activity is separatre from the triphosphate hydrolyase activity
The antiviral activity was measured by transfecting constructs into U937 cells and then attempt infection with luciferase reporter HIV